MNXR131493: leucyl aminopeptidase

Reaction: compound 0068886 (MNXM1371768) + H(+) (MNXM1) + H2O (WATER) = glycine (MNXM29) + L-serine (MNXM737787)
Mass and charge balanced.
Compounds:
- compound 0068886 (MNXM1371768; envipathM:650babc9-9d68-4b73-9332-11972ca26f7b/compound/91126f12-c86f-4536-ba26-69293cd921f7), C5H9N2O4, charge -1, SMILES NC(CO)C(=O)NCC(=O)[O-]
- H(+) (MNXM1; mnx:PROTON), H, charge 1, SMILES [H+]
- H2O (WATER; mnx:WATER), H2O, charge 0, SMILES [H]O[H]
- glycine (MNXM29; chebi:57305), C2H5NO2, charge 0, SMILES [NH3+]CC(=O)[O-]
- L-serine (MNXM737787; chebi:33384), C3H7NO3, charge 0, SMILES [NH3+][C@@H](CO)C(=O)[O-]
EC numbers: 3.4.11.1 (leucyl aminopeptidase)

The same reaction in each source database:
- SABIO-RK 12761: H2O + Ser-Gly = Glycine + L-Serine
